Reaction: diphosphate (MNXM11) + 3-Octaprenyl-4-hydroxybenzoate (5 repeating units) (MNXM8120) = all-trans-octaprenyl diphosphate (MNXM1372305) + 4-hydroxybenzoate (MNXM164)
Not balanced or not checked.
Compounds:
- diphosphate (MNXM11; chebi:33019), HO7P2, charge -3, SMILES [H]OP(=O)([O-])OP(=O)([O-])[O-]
- 3-Octaprenyl-4-hydroxybenzoate (5 repeating units) (MNXM8120; seedM:cpd15208)
- all-trans-octaprenyl diphosphate (MNXM1372305; chebi:57711), C40H65O7P2, charge -3, SMILES CC(C)=CCC/C(C)=C/CC/C(C)=C/CC/C(C)=C/CC/C(C)=C/CC/C(C)=C/CC/C(C)=C/CC/C(C)=C/COP(=O)([O-])OP(=O)([O-])[O-]
- 4-hydroxybenzoate (MNXM164; chebi:17879), C7H5O3, charge -1, SMILES O=C([O-])C1=CC=C(O)C=C1

The same reaction in each source database:
- ModelSEED: 4-Hydroxybenzoate + Farnesylfarnesylgeraniol = PPi + 3-Octaprenyl-4-hydroxybenzoate (5 repeating units)

Names: RXN-9003.m; Hydroxybenzoate octaprenyltransferase; 4-hydroxybenzoate polyprenyltransferase
EC numbers: 2.5.1.39 (4-hydroxybenzoate polyprenyltransferase)
Source identifiers: ModelSEED rxn09574
MetaNetX MNXR136087
